# phenylacetonitrile aminohydrolase
KEGG reaction R07855

## Equation
Phenylacetonitrile + 2 H2O <=> Phenylacetic acid + Ammonia

## Compounds
- H2O (C00001, H2O)
- Ammonia (C00014, NH3)
- Phenylacetic acid (C07086, C8H8O2)
- Phenylacetonitrile (C16074, C8H7N)

## Substrate-product pairs
- Phenylacetic acid / Phenylacetonitrile (RC00315)

## Pathways
- Styrene degradation (map00643)
- Microbial metabolism in diverse environments (map01120)

## Enzymes
- nitrilase (EC 3.5.5.1)

## Orthologs
- nitrilase (K01501): budding yeast NIT1; Arabidopsis NIT2, NIT1, NIT3
